MNXR145777: Neoxanthin synthase

Reaction: Neoxanthin = all-trans-violaxanthin
Not balanced or not checked.
Compounds:
- Neoxanthin (MNXM734009; biggM:neoxan)
- all-trans-violaxanthin (MNXM738452; chebi:35288), C40H56O4, charge 0, SMILES CC(/C=C/C=C(C)/C=C/[C@@]12O[C@]1(C)C[C@@H](O)CC2(C)C)=C\C=C\C=C(C)\C=C\C=C(C)\C=C\[C@@]12O[C@]1(C)C[C@@H](O)CC2(C)C
EC numbers: 5.3.99.9 (neoxanthin synthase)

The same reaction in each source database:
- BiGG NEOXANS (Neoxanthin synthase): Neoxanthin = Violaxanthin
- BiGG NSY_h (Neoxanthin synthase): Violaxanthin = Neoxanthin
